A compound

Properties
Formula: C5H7O5R

Reactions
D-threo-Aldose + NAD+ <=> this compound + NADH + H+ (R07148, EC 1.1.1.122)

Name of this compound: D-threo-Aldono-1,5-lactone
KEGG compound C16581
Also called: (2S,3R)-Aldono-1,5-lactone

Comment
Generic compound in reaction hierarchy

Cross-references
PubChem: 51090909
